Ligand: Pregnenolone
Organism: Mus musculus

Receptors in cell-cell communication lists:
1. Nr1i2 (Nuclear receptor subfamily 1 group I member 2): listed by MEBOCOST; metabolite nuclear receptor